MNXR159725: 5-methyltetrahydropteroyltri-l-glutamate synthase

Reaction: (6S)-5-methyl-5,6,7,8-tetrahydrofolate + 2 ATP + 2 L-glutamate = 2 H(+) + 2 ADP + 5-methyltetrahydropteroyltri-L-glutamate + 2 phosphate
Mass and charge balanced.
Compounds:
- (6S)-5-methyl-5,6,7,8-tetrahydrofolate (MNXM1363963; chebi:18608), C20H23N7O6, charge -2, SMILES CN1C2=C(N=C(N)NC2=O)NC[C@@H]1CNC1=CC=C(C(=O)N[C@@H](CCC(=O)[O-])C(=O)[O-])C=C1
- ATP (MNXM3; chebi:30616), C10H12N5O13P3, charge -4, SMILES NC1=NC=NC2=C1N=CN2[C@@H]1O[C@H](COP(=O)([O-])OP(=O)([O-])OP(=O)([O-])[O-])[C@@H](O)[C@H]1O
- L-glutamate (MNXM741173; chebi:29985), C5H8NO4, charge -1, SMILES [NH3+][C@@H](CCC(=O)[O-])C(=O)[O-]
- H(+) (MNXM1; mnx:PROTON), H, charge 1, SMILES [H+]
- ADP (MNXM40333; chebi:456216), C10H12N5O10P2, charge -3, SMILES NC1=NC=NC2=C1N=CN2[C@@H]1O[C@H](COP(=O)([O-])OP(=O)([O-])[O-])[C@@H](O)[C@H]1O
- 5-methyltetrahydropteroyltri-L-glutamate (MNXM733156; chebi:58207), C30H35N9O12, charge -4, SMILES CN1C2=C(N=C(N)NC2=O)NC[C@@H]1CNC1=CC=C(C(=O)N[C@@H](CCC(=O)N[C@@H](CCC(=O)N[C@@H](CCC(=O)[O-])C(=O)[O-])C(=O)[O-])C(=O)[O-])C=C1
- phosphate (MNXM9; chebi:43474), HO4P, charge -2, SMILES [H]OP(=O)([O-])[O-]

The same reaction in each source database:
- BiGG MTHF3ES_c (5-methyltetrahydropteroyltri-l-glutamate synthase): 2 ADP C10H12N5O10P2 + 2 H+ + 2 Phosphate + 5 Methyltetrahydropteroyltri L glutamate C25H36N8O12 = 5-Methyltetrahydrofolate + 2 ATP C10H12N5O13P3 + 2 L-Glutamate
